Organism: Homo sapiens
Source: HGNC, mainclass

Members (31):
CCNA1, CCNA2, CCNB1, CCNB2, CCNB3, CCNC, CCND1, CCND2, CCND3, CCNE1, CCNE2, CCNF, CCNG1, CCNG2, CCNH, CCNI, CCNI2, CCNJ, CCNJL, CCNK, CCNL1, CCNL2, CCNO, CCNP, CCNQ, CCNT1, CCNT2, CCNY, CCNYL1, CCNYL2, CCNYL3

Category: Cyclins